Curated chemical-gene interactions, Comparative Toxicogenomics Database
Organism: Homo sapiens

The compound results in increased expression of mRNA:
- AHSA1, AKR1C1, AKR1C2, ATF3, BAG3, CACYBP, CBR3, CHORDC1, DDIT3, DDIT4, DNAJA1, DNAJB4, FICD, GCLM, GDF15, GTPBP2, HMGCS1, HMOX1, HSPA13, HSPA1A, HSPA1B, HSPA5, HSPH1, INSIG1, LDLR, LPIN1, ME1, MNT, MRPL18, MSMO1, OSER1, SERP1, SLC3A2, SLC7A11, STIP1, TXNRD1, UBE2B, UGDH (PMID 17010675)

The compound results in decreased expression of mRNA:
- ARID5B, BIRC5, BTG1, CDC7, CDK2, CITED2, CYP1A1, EFNB2, GATD3, HILPDA, IL1RN, JAG1, KCNN2, LTN1, MAFB, MDH2, MSH6, MYCBP2, MYNN, NBN, NKX3-1, NREP, OPRK1, PDE9A, PIK3CD, PIK3R1, PPIF, PURA, RRM2, SESN1, SLTM, SOX4, TAOK3, TMPRSS2, TXNIP, WDR77, ZBTB43, ZC3H12A (PMID 17010675)

The compound results in decreased expression of protein:
- AR, EGFR, FLT3 (PMID 17010675)

The compound results in increased activity of protein:
- CASP3, CASP8, CASP9 (PMID 21381696)

The compound results in decreased activity of protein:
- HSP90AA1 (PMID 17010675)

Effects on cell and tissue processes:
- the compound inhibits the reaction [1-Methyl-4-phenylpyridinium results in increased negative regulation of cell population proliferation], in Induced Pluripotent Stem Cells, Neurons, Cells, Cultured (PMID 29471019)

Compound: gedunin (MeSH C106014)
